Diacetyl
Rattus norvegicus, Comparative Toxicogenomics Database, MeSH D003931

Diacetyl results in increased expression of mRNA:
- Cxcl1, Gclc, Hmox1, Il6 (PMID 25145656)

Diacetyl results in increased expression of protein:
- Tnc (PMID 21464978)
- Ubc (PMID 34031698)

Diacetyl binds to protein:
- Alb (PMID 25559854)

Diacetyl affects the localization of protein:
- Nfe2l2 (PMID 25145656)

Diacetyl results in decreased expression of protein:
- Scgb1a1 (PMID 21464978)

Interactions in context:
- [AKR1B8 protein co-treated with NADP] affects the reduction of Diacetyl (PMID 18845131)
- Diacetyl results in increased expression of and results in increased secretion of CXCL1 protein (PMID 30851105)

Effects on cell and tissue processes:
- Diacetyl results in decreased macrophage migration, in Lung (PMID 34031698)
- Diacetyl results in increased necrotic cell death, in Trachea, Epithelial Cells (PMID 34031698)
- Diacetyl results in increased neutrophil migration, in Lung (PMID 34031698)
- Diacetyl results in increased positive regulation of eosinophil extravasation, in Lung (PMID 27984136)
- Diacetyl results in increased positive regulation of lymphocyte migration, in Lung (PMID 27984136)
- Diacetyl results in increased positive regulation of neutrophil extravasation, in Lung (PMID 27984136)
- Diacetyl results in increased proteasomal protein catabolic process, in Lung (PMID 34031698)
